Raf Family Is a Milestone in Deciphering the Ras-Mediated Intracellular Signaling Pathway
Discovery of Raf Family Is a Milestone in Deciphering the Ras-Mediated Intracellular Signaling Pathway. Jingtong Zhao, et al. Int J Mol Sci. 2022 May;23(9):5158. PMC9101324, F4

Conformation transition of the Raf kinase domain. The kinase domain consists of an N-terminal lobe (N-lobe) and a C-terminal lobe (C-lobe) linked through a hinge. αC-helix and DFG (green) alter from OUT to IN position upon Raf activation, resulting in a dimer with side-to-side interface “closed” conformation. The conformational transition between inactive and active states is shown.
